Glucose-lipid crosstalk in diabetic kidney disease
Crosstalk of Hyperglycemia and Dyslipidemia in Diabetic Kidney Disease. Wen Su, et al. Kidney Dis (Basel). 2017 Dec;3(4):171-180. PMC5757547, Fig. 2

Glucose-lipid crosstalk in diabetic kidney disease. (1) SREBP-1 is the master regulator of lipid metabolism and can be upregulated by insulin, glucose, and liver X receptor (LXR). Farnesoid X receptor (FXR) can negatively regulate SREBP-1 expression in the kidney. In diabetic patients, hyperglycemia induces expression of SREBP-1, which enhances lipogenic gene expression and triglyceride (TG) synthesis and leads to excess lipid accumulation in the kidney. (2) Activation of AMP-activated protein kinase (AMPK) suppresses the transcription of SREBP-1 and prevents renal lipotoxicity. Activated AMPK can also participate in the glucose-lipid crosstalk through the p-AMPK/Sirt-1/PGC-1α pathway or through suppression of mTOR. Drugs such as metformin can improve the lipid profile beyond its glucose-lowering effect. FA(S), fatty acid (synthase); ACC, acetyl-CoA carboxylase.

Automatic matches of the figure's words to Homo sapiens gene names (unchecked): MTOR, SIRT1, PPARA, FAS, TG
